PPP2R5C: pathway-derived functional interactions
Reactome functional interaction network. Organism: Homo sapiens.

- PPP2R5C acts on [catalysis] AKT1.
- PPP2R5C is acted on by [catalysis, same complex] CSNK1A1, CSNK1D, CSNK1E, CSNK1G2, CSNK1G3, GSK3B.
- PPP2R5C is acted on by [expression control] CTCF, EP300, HDAC2, HNF4A, JUN, RAD21.
- PPP2R5C is functionally linked, without direction, to [same complex, shared input] APC, APC2, AXIN1, BTRC, CCNG1, CTNNB1, FBXW11, IER3, MAPK1, MAPK3, MDM2, TBL1X, TBL1XR1, TBL1Y.